Pathway figure: MicroRNA Regulatory network with miRs from the anti-survival/EMT group
Paper: A High-Content Screening Approach to Identify MicroRNAs Against Head and Neck Cancer Cell Survival and EMT in an Inflammatory Microenvironment. Bruno Sangiorgi, et al. Front Oncol. 2019;9:1100. PMC6856008, F6
Candidate Homo sapiens genes, from OCR of the figure and alias matching: MCL1, APC, F2R, FGFR1, ZNRF3, WNT7B, PTEN, YWHAZ, WNT8B, AKT2, VEGFA, TLR4, TIRAP, MAPK10, CXXC4, GNG11, RELA, SYK, FZD4, NTRK2, BAMBI, NFATC4, MDM2, XIAP, TRAF1, LBP, LYN, TNR, IGF1R, LAMC1, IL7R, SOS1, PLCG2, BCL10, GNG12, NFATC2, PRKCB, IKBKG, MAG
Candidate Mus musculus genes, from OCR of the figure and alias matching: Mcl1, Apc, F2r, Fgfr1, Znrf3, Wnt7b, Pten, Ywhaz, Wnt8b, Akt2, Vegfa, Tlr4, Tirap, Mapk10, Cxxc4, Akt3, Gng11, Rela, Syk, Fzd4, Ntrk2, Bambi, Nfatc4, Mdm2, Xiap, Traf1, Lbp, Lyn, Tnr, Igf1r, Lamc1, Il7r, Sos1, Plcg2, Bcl10, dp, Gng12, Nfatc2, Prkcb, Ikbkg, Mag

Caption: MicroRNA Regulatory network with miRs from the anti-survival/EMT group. A microRNA regulatory network was composed of miRs from the anti-survival/EMT group, along with their targets from the PI3K/AKT (Green circle), NF-κB (Red circle), and Wnt (Yellow circle) signaling pathways. For each pathway, targets from the outer portion of the circle are the ones targeted by no more than 5 miRs, whereas the ones from the inside portion of the circle are the ones targeted by more than 5 miRs (maximum of 7). The following genes are shared between the signaling pathways NF-κB and PI3K/AKT: IKBKG, RELA, SYK, and TLR4; NF-κB and WNT: PRKCB.
